Automatic matches of the figure's words to Homo sapiens gene names (unchecked): NOX4, CAT, BAX
Automatic matches of the figure's words to Mus musculus gene names (unchecked): nt, Nox4, Cat, Bax

Caption: Mechanism of action of the flavonoid chrysin potentially involved in its anxiolytic-like effects. (A) It has been confirmed that chrysin produces its anxiolytic-like effect through its action on the GABAA/benzodiazepine receptor complex producing configurational changes in the receptor and regulating the opening of the Cl− ion channel [,,,,], which may produce inhibitory effects in the GABAergic system associated with its anxiolytic-like effects. These effects can be blocked by specific antagonists of the GABAA receptor, such as picrotoxin, bicuculline, and flumazenil []. (B) Probably, antioxidant effects of chrysin could be involved in its anxiolytic-like effects. Chrysin significantly reduces ROS by inhibiting the production of NO, NT, and NOX4 []. These effects reduce the oxidative stress and reduces the neuronal damage. Additionally, chrysin reduces the activity of Bax, caspase-9, and caspase-3, while increasing the production of Bcl-2, thereby reducing the damage of DNA and inhibiting apoptotic processes [,], which reduces the neuronal death. (C) Additionally, the anti-inflammatory effects of chrysin could contribute to its anxiolytic-like effects, considering that it may reduce the inflammatory response by inhibiting the signaling pathway NF-κB/IKK-β [,]. Chrysin may attenuate the expression of NF-κB that participates as transcriptional factors at nuclear level, binding to genes that induce neuro-inflammation process. Chrysin also inhibits the production of pro-inflammatory cytokines, such as IL-1β and IL-6, in addition to suppressing the production of proinflammatory mediators, such as TNF-α, PGE2 and COX-2 [,,]. These effects could reduce neuro-inflammation associated with the anxiety-like behavior. ROS = reactive oxygen species; NO = nitric oxide; NT = nitrotyrosine; NOX4 = NADPH oxidase; O2¯ = superoxide; Green circles = chlorine ions; SOD = superoxide dismutase; GSH = reduced glutathione; CAT = catalase; GPx = glutathione peroxidase; Bcl-2 = anti-apoptotic protein of the subfamily Bcl-2; Bax = pro-apoptotic protein of the subfamily Bax; NF-κB = nuclear factor kappa B; IKK-β = inhibitor of nuclear factor kappa-B; TNF-α = tumor necrosis factor-α; IL-1β = interleukin-1β; IL-6 = interleukin-6; PGE2 = prostaglandins E2; COX-2 = cycloxygenase-2. (Figure was prepared by the authors).
Paper: Pharmacological, Neurochemical, and Behavioral Mechanisms Underlying the Anxiolytic- and Antidepressant-like Effects of Flavonoid Chrysin. Juan Francisco Rodríguez-Landa, et al. Molecules. 2022 Jun;27(11):3551. PMC9182416, F2
Pathway figure: Pharmacological, Neurochemical, and Behavioral Mechanisms Underlying the Anxiolytic- and Antidepressant-like Effects of Flavonoid Chrysin
